Organism: Nitrosococcus oceani (strain ATCC 19707 / BCRC 17464 / JCM 30415 / NCIMB 11848 / C-107)

Sub-pathway: 5-aminolevulinate from L-glutamyl-tRNA(Glu)
Step 1 of 2: Glutamyl-tRNA reductase, gene hemA (Noc_0510), UniProt Q3JDR3, EC 1.2.1.70
  (S)-4-amino-5-oxopentanoate + tRNA(Glu) + NADP(+) = L-glutamyl-tRNA(Glu) + NADPH + H(+) [RHEA:12344]
  Evidence for the pathway: by sequence model
Step 2 of 2: Glutamate-1-semialdehyde 2,1-aminomutase, gene hemL (Noc_0600), UniProt Q3JDH7, EC 5.4.3.8
  (S)-4-amino-5-oxopentanoate = 5-aminolevulinate [RHEA:14265]
  Cofactors: pyridoxal 5'-phosphate
  Location: Cytoplasm
  Evidence for the pathway: by sequence model

Sub-pathway: coproporphyrinogen-III from 5-aminolevulinate
Step 4 of 4: Uroporphyrinogen decarboxylase, gene hemE (Noc_3008), UniProt Q3J6U6, EC 4.1.1.37
  uroporphyrinogen III + 4 H(+) = coproporphyrinogen III + 4 CO2 [RHEA:19865]
  Location: Cytoplasm
  Function: Catalyzes the decarboxylation of four acetate groups of uroporphyrinogen-III to yield coproporphyrinogen-III.
  Evidence for the pathway: by sequence model

Pathway: protoporphyrin-IX biosynthesis (porphyrin-containing compound metabolism) in Nitrosococcus oceani (strain ATCC 19707 / BCRC 17464 / JCM 30415 / NCIMB 11848 / C-107).
